SUCB-LIPOATE (cpd29576) in ModelSEED biochemistry

Formed in:
- E2O-MONOMER + LIPOYL-ACP <=> ACP + SUCB-LIPOATE (rxn28555)
- ATP + (R)-Lipoic acid + E2O-MONOMER <=> PPi + AMP + SUCB-LIPOATE (rxn28557)
Consumed in:
- 2-Oxoglutarate + SUCB-LIPOATE <=> CO2 + SUCB-S-SUCCINYLDIHYDROLIPOATE (rxn28558, EC 1.2.4.2)